A KEGG reference pathway (all organisms)

[Interactions and regulation]
  Angiotensin (1-7) activates MAS1.
  Alamandine activates MRGPRD.
  REN activates ATP6AP2.
  Angiotensin II activates AGTR2 and AGTR1.
  Angiotensin A activates AGTR2 and AGTR1.
  Angiotensin IV activates LNPEP.
  Angiotensin III activates AGTR2 and AGTR1.

[Orthologs on the map]
  cystinyl aminopeptidase (LNPEP, K01257) [EC 3.4.11.3]: human LNPEP
  peptidyl-dipeptidase A (ACE, CD143, K01283) [EC 3.4.15.1]: human ACE
  lysosomal Pro-X carboxypeptidase (PRCP, K01285) [EC 3.4.16.2]: human PRCP
  cathepsin G (CTSG, K01319) [EC 3.4.21.20]: human CTSG
  prolyl oligopeptidase (PREP, K01322) [EC 3.4.21.26]: human PREP
  tissue kallikrein (KLK1_2, K01325) [EC 3.4.21.35]: human KLK1, KLK2
  chymase (CMA1, K01329) [EC 3.4.21.39]: human CMA1
  renin (REN, K01380) [EC 3.4.23.15]: human REN
  neprilysin (MME, CD10, K01389) [EC 3.4.24.11]: human MME
  thimet oligopeptidase (THOP1, K01392) [EC 3.4.24.15]: human THOP1
  neurolysin (NLN, K01393) [EC 3.4.24.16]: human NLN
  angiotensin II receptor type 1 (AGTR1, K04166): human AGTR1
  angiotensin II receptor type 2 (AGTR2, K04167): human AGTR2
  proto-oncogene Mas (MAS1, K04303): human MAS1
  Mas-related G protein-coupled receptor member D (MRGPRD, K08392): human MRGPRD
  carboxypeptidase A3 (CPA3, K08780) [EC 3.4.17.1]: human CPA3
  angiotensin-converting enzyme 2 (ACE2, ACEH, K09708) [EC 3.4.17.23]: human ACE2
  angiotensinogen (AGT, SERPINA8, K09821): human AGT
  aminopeptidase N (ANPEP, CD13, K11140) [EC 3.4.11.2]: human ANPEP
  glutamyl aminopeptidase (ENPEP, CD249, K11141) [EC 3.4.11.7]: human ENPEP
  cathepsin A (carboxypeptidase C) (CTSA, CPY, K13289) [EC 3.4.16.5]: human CTSA; budding yeast ATG42, PRC1
  renin receptor (ATP6AP2, PRR, K19514): human ATP6AP2

[Compounds]
  Angiotensin I (C00873)
  Angiotensin II (C02135)
  Angiotensin III (C15848)
  Angiotensin IV (C15849)
  Angiotensin (1-7) (C15850)
  Angiotensin (1-9) (C15851)
  Angiotensin (1-5) (C15852)
  Angiotensin A (C20970)
  Alamandine (C20971)
  Angiotensin (5-8) (C20972)
  Angiotensin (5-7) (C20973)

This pathway is Renin-angiotensin system.
KEGG reference pathway map04614
Class: Organismal Systems > Endocrine system

The renin-angiotensin system (RAS) is a peptidergic system with endocrine characteristics regarding to the regulation of the blood pressure and hydro-electrolytic balance. In the classical RAS, the enzyme renin cleaves its substrate angiotensinogen (Agt) forming the decapeptide angiotensin I that is in turn cleaved by angiotensin-converting enzyme (ACE) to produce the angiotensin II (Ang II), a key player of this system. Ang II activates its AT1 receptor (AT1R), the principal receptor that mediates the majority of the known actions of Ang II in the kidney, including vasoconstriction, renal sodium (Na+) reabsorption, and aldosterone secretion, increasing blood pressure and contributing to the development of hypertension. In addition to (ACE)/Ang II/AT1R and AT2R axis, other signaling pathways in the RAS, such as ACE2/angiotensin-(1-7)/Mas and Ang IV/IRAP, and other active peptide of the RAS, with physiological relevance as Ang III, Ang A and alamandine, are now widely recognized.

[Network elements (human)]
  Renin-angiotensin signaling pathway (N01743)

[Related pathways]
  Vascular smooth muscle contraction (map04270)
  Complement and coagulation cascades (map04610)
  Renin secretion (map04924)
  Aldosterone synthesis and secretion (map04925)

[Cross-references]
  GO: 0002003

[References]
  Kramkowski K et al. The physiological significance of the alternative pathways of angiotensin II production. J Physiol Pharmacol 57:529-39 (2006)
  Danilczyk U et al. Physiological roles of angiotensin-converting enzyme 2. Cell Mol Life Sci 61:2714-9 (2004) doi:10.1007/s00018-004-4241-6
  Warner FJ et al. Angiotensin-converting enzyme-2: a molecular and cellular perspective. Cell Mol Life Sci 61:2704-13 (2004) doi:10.1007/s00018-004-4240-7
  Kurdi M et al. Working outside the system: an update on the unconventional behavior of the renin-angiotensin system components. Int J Biochem Cell Biol 37:1357-67 (2005) doi:10.1016/j.biocel.2005.01.012
  Burrell LM et al. ACE2, a new regulator of the renin-angiotensin system. Trends Endocrinol Metab 15:166-9 (2004) doi:10.1016/j.tem.2004.03.001
  von Bohlen und Halbach O and Albrecht D. The CNS renin-angiotensin system. Cell Tissue Res 326:599-616 (2006) doi:10.1007/s00441-006-0190-8
  Schmaier AH. The kallikrein-kinin and the renin-angiotensin systems have a multilayered interaction. Am J Physiol Regul Integr Comp Physiol 285:R1-13 (2003) doi:10.1152/ajpregu.00535.2002
  Eriksson U et al. Just the beginning: novel functions for angiotensin-converting enzymes. Curr Biol 12:R745-52 (2002) doi:10.1016/S0960-9822(02)01255-1
  Dielis AW et al. The prothrombotic paradox of hypertension: role of the renin-angiotensin and kallikrein-kinin systems. Hypertension 46:1236-42 (2005) doi:10.1161/01.HYP.0000193538.20705.23
  Kuba K et al. Angiotensin-converting enzyme 2 in lung diseases. Curr Opin Pharmacol 6:271-6 (2006) doi:10.1016/j.coph.2006.03.001
  Erdos EG et al. Products of angiotensin I hydrolysis by human cardiac enzymes potentiate bradykinin. J Mol Cell Cardiol 34:1569-76 (2002) doi:10.1006/jmcc.2002.2080
  Shrimpton CN et al. Soluble metalloendopeptidases and neuroendocrine signaling. Endocr Rev 23:647-64 (2002) doi:10.1210/er.2001-0032
  Jackman HL et al. Angiotensin 1-9 and 1-7 release in human heart: role of cathepsin A. Hypertension 39:976-81 (2002) doi:10.1161/01.HYP.0000017283.67962.02
  Lundequist A et al. Cooperation between mast cell carboxypeptidase A and the chymase mouse mast cell protease 4 in the formation and degradation of angiotensin II. J Biol Chem 279:32339-44 (2004) doi:10.1074/jbc.M405576200
  Kehoe PG and Wilcock GK. Is inhibition of the renin-angiotensin system a new treatment option for Alzheimer's disease? Lancet Neurol 6:373-8 (2007) doi:10.1016/S1474-4422(07)70077-7
  Ferrao FM et al. Renin-angiotensin system in the kidney: What is new? World J Nephrol 3:64-76 (2014) doi:10.5527/wjn.v3.i3.64
  Zhuo JL et al. New frontiers in the intrarenal Renin-Angiotensin system: a critical review of classical and new paradigms. Front Endocrinol (Lausanne) 4:166 (2013) doi:10.3389/fendo.2013.00166
  Unger T et al. Therapeutic perspectives in hypertension: novel means for renin-angiotensin-aldosterone system modulation and emerging device-based approaches. Eur Heart J 32:2739-47 (2011) doi:10.1093/eurheartj/ehr253
  Fyhrquist F and Saijonmaa O. Renin-angiotensin system revisited. J Intern Med 264:224-36 (2008) doi:10.1111/j.1365-2796.2008.01981.x
  Yugandhar VG and Clark MA. Angiotensin III: a physiological relevant peptide of the renin angiotensin system. Peptides 46:26-32 (2013) doi:10.1016/j.peptides.2013.04.014
  Etelvino GM et al. New components of the renin-angiotensin system: alamandine and the MAS-related G protein-coupled receptor D. Curr Hypertens Rep 16:433 (2014) doi:10.1007/s11906-014-0433-0
  PubMed ids linked to this entry: 12019279, 12372844, 12419208, 12505055, 12793984, 15109615, 15173164, 15549171, 15549172, 15833268, 16286563, 16555051, 16581295, 17229979, 17362841, 18793332, 21951628, 23692861, 24273531, 24760442, 25332897
